Dietary Fats (part 3 of 22)
Rattus norvegicus, Comparative Toxicogenomics Database, MeSH D004041

- Rosiglitazone affects the reaction [[Streptozocin co-treated with Dietary Carbohydrates co-treated with Dietary Fats] affects the expression of CCNT1 mRNA] (PMID 20828602)
- Rosiglitazone affects the reaction [[Streptozocin co-treated with Dietary Carbohydrates co-treated with Dietary Fats] affects the expression of CCNT1 protein] (PMID 20828602)
- [Streptozocin co-treated with Dietary Carbohydrates co-treated with Dietary Fats] affects the expression of CCNT1 mRNA (PMID 20828602)
- [Streptozocin co-treated with Dietary Carbohydrates co-treated with Dietary Fats] affects the expression of CCNT1 protein (PMID 20828602)
- [Dietary Fats co-treated with Cholesterol, Dietary co-treated with cyanoginosin LR] results in increased expression of CD24 mRNA (PMID 34740672)
- cobaltiprotoporphyrin inhibits the reaction [Dietary Fats results in increased expression of CD34 protein] (PMID 25959017)
- [Atorvastatin co-treated with dapagliflozin] inhibits the reaction [[Fructose co-treated with Dietary Fats] results in increased expression of CD36 protein] (PMID 32259528)
- [Cholecalciferol co-treated with Dietary Fats co-treated with Particulate Matter] results in increased expression of CD36 mRNA (PMID 36603807)
- dapagliflozin inhibits the reaction [[Fructose co-treated with Dietary Fats] results in increased expression of CD36 protein] (PMID 32259528)
- [Dietary Fats co-treated with bisphenol A] results in increased expression of CD36 mRNA (PMID 25112833)
- [Dietary Fats co-treated with diethyl phthalate co-treated with Diethylhexyl Phthalate co-treated with Dibutyl Phthalate co-treated with diisononyl phthalate co-treated with diisobutyl phthalate co-treated with butylbenzyl phthalate] results in decreased expression of CD36 mRNA (PMID 30599393)
- [Fructose co-treated with Dietary Fats] results in increased expression of CD36 protein (PMID 32259528)
- [Margarine co-treated with Dietary Fats] results in increased expression of CD36 mRNA (PMID 24450870)
- Resveratrol promotes the reaction [Dietary Fats results in increased expression of CD36 mRNA] (PMID 21632075)
- Rosiglitazone inhibits the reaction [Dietary Fats results in increased expression of CD36 mRNA] (PMID 21034554)
- Rosiglitazone inhibits the reaction [Dietary Fats results in increased expression of CD36 protein] (PMID 21034554)
- [Dietary Fats co-treated with estradiol 3-benzoate] results in increased expression of CD4 mRNA (PMID 39368565)
- [Dietary Fats co-treated with estradiol 3-benzoate] results in increased expression of CD68 mRNA (PMID 39368565)
- [Dietary Fats co-treated with Fructose] results in increased expression of CD68 mRNA (PMID 19632207)
- [Dietary Fats co-treated with estradiol 3-benzoate] results in increased expression of CD8A mRNA (PMID 39368565)
- [GJB1 protein affects the susceptibility to [Dietary Fats co-treated with Dimethylnitrosamine]] which affects the expression of CDC42 protein (PMID 32833043)
- [dapagliflozin co-treated with Atorvastatin] inhibits the reaction [[Dietary Fats co-treated with Fructose] results in decreased expression of CDH1 protein] (PMID 34939712)
- dapagliflozin inhibits the reaction [[Dietary Fats co-treated with Fructose] results in decreased expression of CDH1 protein] (PMID 34939712)
- [Dietary Fats co-treated with Fructose] results in decreased expression of CDH1 protein (PMID 34939712)
- Berberine affects the reaction [[Streptozocin co-treated with Dietary Carbohydrates co-treated with Dietary Fats] affects the expression of CDK9 mRNA] (PMID 20828602)
- Berberine affects the reaction [[Streptozocin co-treated with Dietary Carbohydrates co-treated with Dietary Fats] affects the expression of CDK9 protein] (PMID 20828602)
- Fenofibrate affects the reaction [[Streptozocin co-treated with Dietary Carbohydrates co-treated with Dietary Fats] affects the expression of CDK9 mRNA] (PMID 20828602)
- Fenofibrate affects the reaction [[Streptozocin co-treated with Dietary Carbohydrates co-treated with Dietary Fats] affects the expression of CDK9 protein] (PMID 20828602)
- Rosiglitazone affects the reaction [[Streptozocin co-treated with Dietary Carbohydrates co-treated with Dietary Fats] affects the expression of CDK9 mRNA] (PMID 20828602)
- Rosiglitazone affects the reaction [[Streptozocin co-treated with Dietary Carbohydrates co-treated with Dietary Fats] affects the expression of CDK9 protein] (PMID 20828602)
- [Streptozocin co-treated with Dietary Carbohydrates co-treated with Dietary Fats] affects the expression of CDK9 mRNA (PMID 20828602)
- [Streptozocin co-treated with Dietary Carbohydrates co-treated with Dietary Fats] affects the expression of CDK9 protein (PMID 20828602)
- [Dietary Fats co-treated with Dietary Sucrose] results in decreased expression of CDKN1A mRNA (PMID 22738222)
- Capsaicin inhibits the reaction [Dietary Fats results in decreased expression of CEBPA mRNA] (PMID 20359164)
- Celecoxib inhibits the reaction [Dietary Fats results in decreased expression of CEBPA mRNA] (PMID 19247274)
- [Dietary Fats co-treated with Ceruletide] results in increased expression of CEBPA protein (PMID 26873426)
- Dietary Fats promotes the reaction [Ceruletide results in increased expression of CEBPA mRNA] (PMID 26873426)
- nimesulide inhibits the reaction [Dietary Fats results in decreased expression of CEBPA mRNA] (PMID 19247274)
- polyphyllin I inhibits the reaction [Dietary Fats results in increased expression of CEBPA mRNA] (PMID 36120828)
- polyphyllin I inhibits the reaction [Dietary Fats results in increased expression of CEBPA protein] (PMID 36120828)
- Quercetin inhibits the reaction [[Dietary Fats co-treated with Ceruletide] results in increased expression of CEBPA protein] (PMID 26873426)
- [Dietary Fats co-treated with Ceruletide] results in increased expression of CEBPB protein (PMID 26873426)
- Dietary Fats promotes the reaction [Ceruletide results in increased expression of CEBPB mRNA] (PMID 26873426)
- Quercetin inhibits the reaction [[Dietary Fats co-treated with Ceruletide] results in increased expression of CEBPB protein] (PMID 26873426)
- Diosgenin affects the reaction [Dietary Fats affects the expression of CES1 mRNA] (PMID 33383043)
- Diosgenin affects the reaction [Dietary Fats affects the expression of CES1 protein] (PMID 33383043)
- Simvastatin affects the reaction [Dietary Fats affects the expression of CES1 mRNA] (PMID 33383043)
- Simvastatin affects the reaction [Dietary Fats affects the expression of CES1 protein] (PMID 33383043)
- Dietary Fats affects the reaction [Parathion affects the expression of CHAT protein] (PMID 19590683)
- Dichlorodiphenyl Dichloroethylene inhibits the reaction [Dietary Fats results in increased expression of CHRM2 mRNA] (PMID 28572628)
- Dichlorodiphenyl Dichloroethylene inhibits the reaction [Dietary Fats results in increased expression of CHRNA3 mRNA] (PMID 28572628)
- Dietary Fats promotes the reaction [Permethrin results in increased activity of CKMB protein] (PMID 34224971)
- Permethrin promotes the reaction [Dietary Fats results in increased activity of CKMB protein] (PMID 34224971)
- 6-chloro-2,3,4,9-tetrahydro-1H-carbazole-1-carboxamide inhibits the reaction [Dietary Fats results in increased expression of CLDN1 protein] (PMID 31981641)
- [2-amino-1-methyl-6-phenylimidazo(4,5-b)pyridine co-treated with Dietary Fats] results in decreased expression of CLDN3 mRNA (PMID 12097258)
- [bisphenol A co-treated with Dietary Fats] results in increased expression of COL1A1 mRNA (PMID 25112833)
- [bisphenol A co-treated with Dietary Fats] results in increased expression of COL1A1 protein (PMID 25112833)
- Carvedilol inhibits the reaction [[Sodium, Dietary co-treated with Dietary Fats] results in increased expression of COL1A1 mRNA] (PMID 11682445)
- [Dietary Fats co-treated with Dimethylnitrosamine] results in increased expression of COL1A1 mRNA (PMID 32833043)
- [Ethanol co-treated with Dietary Fats] results in increased expression of COL1A1 mRNA (PMID 21051528)
- GJB1 protein affects the reaction [[Dietary Fats co-treated with Dimethylnitrosamine] results in increased expression of COL1A1 mRNA] (PMID 32833043)
- [Sodium, Dietary co-treated with Dietary Fats] results in increased expression of COL1A1 mRNA (PMID 11682445)
- Carvedilol inhibits the reaction [[Sodium, Dietary co-treated with Dietary Fats] results in increased expression of COL3A1 mRNA] (PMID 11682445)
- [Ethanol co-treated with Dietary Fats] results in increased expression of COL3A1 mRNA (PMID 21051528)
- [Sodium, Dietary co-treated with Dietary Fats] results in increased expression of COL3A1 mRNA (PMID 11682445)
- AM 251 inhibits the reaction [Dietary Fats results in decreased expression of COX4I1 mRNA] (PMID 26671069)
- [Dietary Fats co-treated with Cholesterol, Dietary co-treated with cyanoginosin LR] results in increased expression of CPA mRNA (PMID 34740672)
- [Acetylcysteine co-treated with Dietary Fats] results in increased expression of CPT1A mRNA (PMID 21051528)
- aromadedrin inhibits the reaction [Dietary Fats results in decreased expression of CPT1A mRNA] (PMID 30372826)
- aromadendrin 3-O-beta-D-glucopyranoside inhibits the reaction [Dietary Fats results in decreased expression of CPT1A mRNA] (PMID 30372826)
- [Butter co-treated with Dietary Fats] results in increased expression of CPT1A mRNA (PMID 24450870)
- Caffeine inhibits the reaction [Dietary Fats results in decreased expression of CPT1A mRNA] (PMID 29249184)
- Capsaicin inhibits the reaction [Dietary Fats results in decreased expression of CPT1A mRNA] (PMID 20359164)
- Cholecalciferol inhibits the reaction [Dietary Fats results in decreased expression of CPT1A mRNA] (PMID 29653100)
- [Dietary Fats co-treated with Fructose] results in increased expression of CPT1A mRNA (PMID 19632207)
- Dietary Fats inhibits the reaction [bisphenol A results in increased expression of CPT1A mRNA] (PMID 25112833)
- [Dietary Sucrose co-treated with Dietary Fats co-treated with pterostilbene] affects the activity of CPT1A protein (PMID 25083823)
- epigallocatechin gallate analog inhibits the reaction [Dietary Fats results in decreased expression of CPT1A protein] (PMID 39577827)
- [Ethanol co-treated with Dietary Fats] results in increased expression of CPT1A mRNA (PMID 21051528)
- [Fructose co-treated with Dietary Fats] results in decreased expression of CPT1A protein (PMID 32259528)
- kaempferol inhibits the reaction [Dietary Fats results in decreased expression of CPT1A mRNA] (PMID 30372826)
- [Margarine co-treated with Dietary Fats] results in increased expression of CPT1A mRNA (PMID 24450870)
- naringenin inhibits the reaction [Dietary Fats results in decreased expression of CPT1A mRNA] (PMID 30372826)
- oligochitosan analog inhibits the reaction [Dietary Fats results in decreased expression of CPT1A protein] (PMID 39577827)
- [Olive Oil co-treated with Dietary Fats] results in increased expression of CPT1A mRNA (PMID 24450870)
- Plant Extracts inhibits the reaction [Dietary Fats results in decreased expression of CPT1A mRNA] (PMID 30372826)
- Plant Extracts inhibits the reaction [Dietary Fats results in decreased expression of CPT1A protein] (PMID 23026700)
- Quercetin inhibits the reaction [Dietary Fats results in decreased expression of CPT1A mRNA] (PMID 30372826)
- Resveratrol inhibits the reaction [Dietary Fats results in decreased expression of CPT1A mRNA] (PMID 36989710)
- taxifolin analog inhibits the reaction [Dietary Fats results in decreased expression of CPT1A mRNA] (PMID 30372826)
- Thioctic Acid inhibits the reaction [Dietary Fats results in decreased expression of CPT1A mRNA] (PMID 22464149)
- Rosiglitazone inhibits the reaction [Dietary Fats results in decreased expression of CPT1B mRNA] (PMID 21034554)
- Rosiglitazone inhibits the reaction [Dietary Fats results in decreased expression of CPT1B protein] (PMID 21034554)
- mirdametinib inhibits the reaction [polyphyllin I inhibits the reaction [Dietary Fats results in decreased expression of CPT1C protein]] (PMID 36120828)
- polyphyllin I inhibits the reaction [Dietary Fats results in decreased expression of CPT1C mRNA] (PMID 36120828)
- polyphyllin I inhibits the reaction [Dietary Fats results in decreased expression of CPT1C protein] (PMID 36120828)
- [Diethylhexyl Phthalate co-treated with Dietary Fats] results in increased expression of CPT2 mRNA (PMID 33166671)
- [Dietary Fats co-treated with Dichlorodiphenyl Dichloroethylene] results in decreased expression of CRABP1 mRNA (PMID 30415545)
- [Dietary Fats co-treated with Cholesterol] results in decreased expression of CREB1 protein (PMID 30695686)
- Dietary Fats promotes the reaction [Epinephrine results in increased phosphorylation of CREB1 protein] (PMID 22496244)
- Epinephrine promotes the reaction [Dietary Fats results in increased phosphorylation of CREB1 protein] (PMID 22496244)
- Selenium inhibits the reaction [[Dietary Fats co-treated with Cholesterol] results in decreased expression of CREB1 protein] (PMID 30695686)
- [Streptozocin co-treated with Dietary Fats] results in decreased expression of CREB1 mRNA (PMID 20665664)
- bisphenol A promotes the reaction [Dietary Fats results in increased expression of CRP protein] (PMID 35945320)
- Boron inhibits the reaction [Dietary Fats results in increased expression of CRP mRNA] (PMID 36419211)
- cobaltiprotoporphyrin inhibits the reaction [Dietary Fats results in increased expression of CRP protein] (PMID 25959017)
- [Dietary Fats co-treated with Fructose] results in increased expression of CRP mRNA (PMID 19632207)
- Dietary Fats promotes the reaction [Permethrin results in increased expression of CRP protein] (PMID 34224971)
- tin protoporphyrin IX inhibits the reaction [cobaltiprotoporphyrin inhibits the reaction [Dietary Fats results in increased expression of CRP protein]] (PMID 25959017)
- [2-amino-1-methyl-6-phenylimidazo(4,5-b)pyridine co-treated with Dietary Fats] affects the expression of CSN2 mRNA (PMID 9879772)
- 1,3,7,9-tetramethyluric acid inhibits the reaction [[Dietary Fats co-treated with Ethanol co-treated with Carbon Tetrachloride] results in increased expression of CTNNB1 protein] (PMID 35872049)
- [2-amino-1-methyl-6-phenylimidazo(4,5-b)pyridine co-treated with Dietary Fats] affects the localization of CTNNB1 protein (PMID 18616682)
- [2-amino-1-methyl-6-phenylimidazo(4,5-b)pyridine co-treated with Dietary Fats] results in increased expression of CTNNB1 mRNA (PMID 18283038, 18616682)
- [2-amino-1-methyl-6-phenylimidazo(4,5-b)pyridine co-treated with Dietary Fats] results in increased expression of CTNNB1 protein (PMID 11756241, 18283038, 18616682)
- [2-amino-1-methyl-6-phenylimidazo(4,5-b)pyridine co-treated with Dietary Fats] results in increased mutagenesis of CTNNB1 gene (PMID 11756241)
- [Dietary Fats co-treated with Ethanol co-treated with Carbon Tetrachloride] results in increased expression of CTNNB1 protein (PMID 35872049)
- Ethanol affects the reaction [Dietary Fats affects the expression of CTNNB1 mRNA] (PMID 31811911)
- Ethanol affects the reaction [Dietary Fats affects the expression of CTNNB1 protein] (PMID 31811911)
- [2-amino-1-methyl-6-phenylimidazo(4,5-b)pyridine co-treated with Dietary Fats] results in decreased expression of CTSD mRNA (PMID 12097258)
- bicalutamide promotes the reaction [[Streptozocin co-treated with Dietary Fats] results in decreased expression of CUBN protein] (PMID 35151640)
- [Streptozocin co-treated with Dietary Fats] results in decreased expression of CUBN protein (PMID 35151640)
- [Dietary Fats co-treated with Cholesterol, Dietary co-treated with cyanoginosin LR] results in increased expression of CX3CL1 protein (PMID 34740672)
- [Dietary Fats co-treated with Cholesterol, Dietary co-treated with cyanoginosin LR] results in decreased expression of CXCL1 protein (PMID 34740672)
- [Dietary Fats co-treated with Streptozocin] inhibits the reaction [Ovalbumin results in increased expression of CXCL1 protein] (PMID 36547818)
- Metformin promotes the reaction [[Dietary Fats co-treated with Streptozocin] inhibits the reaction [Ovalbumin results in increased expression of CXCL1 protein]] (PMID 36547818)
- [Dietary Fats co-treated with Cholesterol, Dietary co-treated with cyanoginosin LR] results in decreased expression of CXCL2 protein (PMID 34740672)
- [Dietary Fats co-treated with Cholesterol, Dietary co-treated with cyanoginosin LR] results in increased expression of CXCL5 protein (PMID 34740672)
- [bisphenol A co-treated with Dietary Fats] results in increased expression of CYBA mRNA (PMID 25112833)
- [Carbamazepine affects the susceptibility to [Dietary Fats co-treated with Streptozocin]] which results in decreased expression of CYBA mRNA (PMID 35786680)
- [Dietary Fats co-treated with Streptozocin] results in increased expression of CYBA protein (PMID 35786680)
- [Diethylnitrosamine co-treated with Dietary Fats co-treated with Canrenoic Acid] results in increased expression of CYBA mRNA (PMID 30298849)
- [[Streptozocin co-treated with Carbamazepine] affects the susceptibility to Dietary Fats] which results in decreased expression of CYBA mRNA (PMID 35786680)
- [[Streptozocin co-treated with Carbamazepine] affects the susceptibility to Dietary Fats] which results in increased expression of CYBA protein (PMID 35786680)
- [bisphenol A co-treated with Dietary Fats] results in increased expression of CYBB mRNA (PMID 25112833)
- [Dietary Fats co-treated with Fructose] results in increased expression of CYBB mRNA (PMID 19632207)
- Metformin inhibits the reaction [[Streptozocin co-treated with Dietary Fats] results in increased expression of CYBB protein] (PMID 35085591)
- [Streptozocin co-treated with Dietary Fats] results in increased expression of CYBB protein (PMID 35085591)
- [Atorvastatin co-treated with dapagliflozin] inhibits the reaction [[Fructose co-treated with Dietary Fats] results in increased expression of CYCS protein] (PMID 32259528)
- [Fructose co-treated with Dietary Fats] results in increased expression of CYCS protein (PMID 32259528)
- [Dietary Fats co-treated with bisphenol A] affects the localization of CYP19A1 protein (PMID 34684636)
- 1,7-phenanthroline inhibits the reaction [[Dietary Fats co-treated with Dietary Sucrose] results in decreased expression of CYP1A1 protein] (PMID 17967931)
- [bisphenol A co-treated with Dietary Fats] results in increased expression of CYP1A1 mRNA (PMID 31489946)
- [Dietary Fats co-treated with Dietary Sucrose] results in decreased expression of CYP1A1 protein (PMID 17967931)
- 1,7-phenanthroline inhibits the reaction [[Dietary Fats co-treated with Dietary Sucrose] results in decreased expression of CYP1A2 protein] (PMID 17967931)
- [Dietary Fats co-treated with Dietary Sucrose] results in decreased expression of CYP1A2 mRNA (PMID 17967931)
- [Dietary Fats co-treated with Dietary Sucrose] results in decreased expression of CYP1A2 protein (PMID 17967931)
- [Dietary Fats co-treated with nuciferine] results in increased expression of CYP27A1 mRNA (PMID 36106619)
- Diosgenin promotes the reaction [Dietary Fats results in increased expression of CYP27A1 mRNA] (PMID 33383043)
- nuciferine inhibits the reaction [Dietary Fats results in increased expression of CYP27A1 protein] (PMID 36106619)
- Simvastatin promotes the reaction [Dietary Fats results in increased expression of CYP27A1 mRNA] (PMID 33383043)
- [Phenobarbital co-treated with Dietary Fats] results in increased expression of CYP2B1 mRNA (PMID 36657701)
- [Dietary Fats co-treated with Streptozocin] results in decreased expression of CYP2C11 mRNA (PMID 24815820)
- [Dietary Fats co-treated with Streptozocin] results in decreased expression of CYP2C11 protein (PMID 24815820)
- [Dietary Fats co-treated with Diethylnitrosamine] results in increased expression of CYP2E1 protein (PMID 19551842)
- [Dietary Fats co-treated with Streptozocin] results in increased expression of and results in increased activity of CYP2E1 protein (PMID 24815820)
- Plant Extracts inhibits the reaction [[Dietary Fats co-treated with Diethylnitrosamine] results in increased expression of CYP2E1 protein] (PMID 19551842)
- [Dietary Fats co-treated with Atorvastatin] results in increased expression of CYP3A23-3A1 protein (PMID 26616219)
- [Dietary Fats co-treated with Pregnenolone Carbonitrile] results in increased expression of CYP3A23-3A1 protein (PMID 26616219)
- [Phenobarbital co-treated with Dietary Fats] results in decreased expression of CYP3A23-3A1 mRNA (PMID 36657701)
- [Dietary Fats co-treated with Streptozocin] results in increased expression of CYP4A1 mRNA (PMID 24815820)
- [Dietary Fats co-treated with Streptozocin] results in increased expression of CYP4A1 protein (PMID 24815820)
- [Ethanol co-treated with Dietary Fats] results in increased expression of CYP4A1 mRNA (PMID 21051528)
- [Dietary Fats co-treated with Streptozocin] results in increased expression of CYP4A2 mRNA (PMID 24815820)
- 1,3,7,9-tetramethyluric acid inhibits the reaction [[Dietary Fats co-treated with Ethanol co-treated with Carbon Tetrachloride] results in increased expression of CYP7A1 protein] (PMID 35872049)
- Atorvastatin inhibits the reaction [Dietary Fats results in decreased expression of CYP7A1 mRNA] (PMID 32048413)
- Chitosan inhibits the reaction [Dietary Fats results in increased expression of CYP7A1 mRNA] (PMID 28987369)
- [Dietary Fats co-treated with Ethanol co-treated with Carbon Tetrachloride] results in increased expression of CYP7A1 protein (PMID 35872049)
- [Dietary Fats co-treated with Streptozocin] results in decreased expression of CYP7A1 mRNA (PMID 31100278)
- [Dietary Fats co-treated with Streptozocin] results in decreased expression of CYP7A1 protein (PMID 31100278)
- Diosgenin promotes the reaction [Dietary Fats results in increased expression of CYP7A1 mRNA] (PMID 33383043)
- Diosgenin promotes the reaction [Dietary Fats results in increased expression of CYP7A1 protein] (PMID 33383043)
- fisetin inhibits the reaction [Dietary Fats results in increased expression of CYP7A1 mRNA] (PMID 23524313)
- Fish Oils inhibits the reaction [Dietary Fats results in increased expression of CYP7A1 mRNA] (PMID 28987369)
- Fish Oils promotes the reaction [Chitosan inhibits the reaction [Dietary Fats results in increased expression of CYP7A1 mRNA]] (PMID 28987369)
- Fungal Polysaccharides inhibits the reaction [[Dietary Fats co-treated with Streptozocin] results in decreased expression of CYP7A1 mRNA] (PMID 31100278)
- Fungal Polysaccharides inhibits the reaction [[Dietary Fats co-treated with Streptozocin] results in decreased expression of CYP7A1 protein] (PMID 31100278)
- [Magnesium co-treated with Selenium co-treated with Dietary Fats] results in increased expression of CYP7A1 mRNA (PMID 30031400)
- Metformin inhibits the reaction [[Dietary Fats co-treated with Streptozocin] results in decreased expression of CYP7A1 mRNA] (PMID 31100278)
- Metformin inhibits the reaction [[Dietary Fats co-treated with Streptozocin] results in decreased expression of CYP7A1 protein] (PMID 31100278)
- nuciferine promotes the reaction [Dietary Fats results in increased expression of CYP7A1 mRNA] (PMID 36106619)
- nuciferine promotes the reaction [Dietary Fats results in increased expression of CYP7A1 protein] (PMID 36106619)
- Simvastatin promotes the reaction [Dietary Fats results in increased expression of CYP7A1 mRNA] (PMID 33383043)
- Simvastatin promotes the reaction [Dietary Fats results in increased expression of CYP7A1 protein] (PMID 33383043)
- [nuciferine co-treated with Dietary Fats] results in increased expression of CYP7B1 mRNA (PMID 36106619)
- nuciferine promotes the reaction [Dietary Fats results in increased expression of CYP7B1 mRNA] (PMID 36106619)
- 1,3,7,9-tetramethyluric acid inhibits the reaction [[Dietary Fats co-treated with Ethanol co-treated with Carbon Tetrachloride] results in increased expression of CYP8B1 protein] (PMID 35872049)
- [Dietary Fats co-treated with Ethanol co-treated with Carbon Tetrachloride] results in increased expression of CYP8B1 protein (PMID 35872049)
- agomelatine inhibits the reaction [Dietary Fats results in increased expression of DDIT3 protein] (PMID 34081941)
- Bilirubin inhibits the reaction [[Streptozocin co-treated with Dietary Fats] results in increased expression of DDIT3 mRNA] (PMID 37054934)
- Chlorogenic Acid inhibits the reaction [[Streptozocin co-treated with Dietary Fats co-treated with Fructose] results in increased expression of DDIT3 protein] (PMID 34801538)
- Phenobarbital inhibits the reaction [Dietary Fats results in increased expression of DDIT3 mRNA] (PMID 36657701)
- Resveratrol inhibits the reaction [Dietary Fats results in increased expression of DDIT3 protein] (PMID 26055348)
- [Streptozocin co-treated with Dietary Fats co-treated with Fructose] results in increased expression of DDIT3 protein (PMID 34801538)
- [Streptozocin co-treated with Dietary Fats] results in increased expression of DDIT3 mRNA (PMID 37054934)
- Vildagliptin inhibits the reaction [Dietary Fats results in increased expression of DDIT3 protein] (PMID 34081941)
- Ethanol affects the reaction [Dietary Fats affects the expression of DES protein] (PMID 31811911)
- [[Dietary Fats co-treated with Carbamazepine] affects the susceptibility to Streptozocin] which results in decreased expression of DGAT2 mRNA (PMID 35786680)
- [Dietary Fats co-treated with Streptozocin co-treated with Carbamazepine] results in decreased expression of DGAT2 mRNA (PMID 35786680)
- Phenobarbital inhibits the reaction [Dietary Fats results in increased expression of DGAT2 mRNA] (PMID 36657701)
- [[Streptozocin co-treated with Carbamazepine] affects the susceptibility to Dietary Fats] which results in decreased expression of DGAT2 mRNA (PMID 35786680)
- Thioctic Acid inhibits the reaction [Dietary Fats results in increased expression of DGAT2 mRNA] (PMID 22464149)
- [Streptozocin co-treated with Dietary Fats] results in decreased expression of DGKH mRNA (PMID 20665664)
- [Cholecalciferol co-treated with Dietary Fats co-treated with Particulate Matter] results in increased expression of DLL1 mRNA (PMID 36603807)
- [Cholecalciferol co-treated with Dietary Fats co-treated with Particulate Matter] results in increased expression of DLL1 protein (PMID 36603807)
- [Cholecalciferol co-treated with Dietary Fats co-treated with Particulate Matter] results in decreased expression of DLL4 mRNA (PMID 36603807)
- [Cholecalciferol co-treated with Dietary Fats co-treated with Particulate Matter] results in decreased expression of DLL4 protein (PMID 36603807)
- [2-amino-1-methyl-6-phenylimidazo(4,5-b)pyridine co-treated with Dietary Fats] results in increased expression of DNMT1 mRNA (PMID 12097258)
- [Dietary Fats co-treated with Streptozocin] inhibits the reaction [Ovalbumin results in decreased expression of DNMT1 mRNA] (PMID 36547818)
- [Dietary Fats co-treated with Streptozocin] inhibits the reaction [Ovalbumin results in decreased expression of DNMT1 protein] (PMID 36547818)
- Metformin promotes the reaction [[Dietary Fats co-treated with Streptozocin] inhibits the reaction [Ovalbumin results in decreased expression of DNMT1 mRNA]] (PMID 36547818)
- Metformin promotes the reaction [[Dietary Fats co-treated with Streptozocin] inhibits the reaction [Ovalbumin results in decreased expression of DNMT1 protein]] (PMID 36547818)
- [Dietary Fats co-treated with Dietary Sucrose] results in decreased expression of DOK3 mRNA (PMID 29056104)
- [Dichlorodiphenyl Dichloroethylene co-treated with Dietary Fats] results in increased expression of DPP4 mRNA (PMID 28572628)
- Acetylcysteine inhibits the reaction [Dietary Fats results in increased expression of DSP mRNA] (PMID 21051528)
- Ethanol inhibits the reaction [Dietary Fats results in increased expression of DSP mRNA] (PMID 21051528)
- [Dietary Fats co-treated with Cholesterol, Dietary co-treated with cyanoginosin LR] results in decreased expression of DYRK4 mRNA (PMID 34740672)
- Capsaicin inhibits the reaction [Dietary Fats results in decreased expression of EEF2 protein] (PMID 20359164)
- agomelatine inhibits the reaction [Dietary Fats results in increased phosphorylation of EIF2AK3 protein] (PMID 34081941)
- Chlorogenic Acid inhibits the reaction [[Streptozocin co-treated with Dietary Fats co-treated with Fructose] results in increased expression of EIF2AK3 protein] (PMID 34801538)
- Fenofibrate inhibits the reaction [Dietary Fats results in increased phosphorylation of EIF2AK3 protein] (PMID 38216941)
- hugan qingzhi inhibits the reaction [Dietary Fats results in increased phosphorylation of EIF2AK3 protein] (PMID 38216941)
- Metformin inhibits the reaction [[Streptozocin co-treated with Dietary Fats co-treated with Fructose] results in increased expression of EIF2AK3 protein] (PMID 34801538)
- [Resveratrol co-treated with Dietary Fats] results in decreased phosphorylation of EIF2AK3 protein (PMID 26055348)
- [Streptozocin co-treated with Dietary Fats co-treated with Fructose] results in increased expression of EIF2AK3 protein (PMID 34801538)
- Vildagliptin inhibits the reaction [Dietary Fats results in increased phosphorylation of EIF2AK3 protein] (PMID 34081941)
- agomelatine inhibits the reaction [Dietary Fats results in increased phosphorylation of EIF2S1 protein] (PMID 34081941)
- Vildagliptin inhibits the reaction [Dietary Fats results in increased phosphorylation of EIF2S1 protein] (PMID 34081941)
- [Dietary Fats co-treated with Cholesterol, Dietary co-treated with cyanoginosin LR] results in increased expression of EPCAM mRNA (PMID 34740672)
- dapagliflozin inhibits the reaction [[Dietary Fats co-treated with Streptozocin] results in decreased expression of EPO protein] (PMID 34391751)
- [Dietary Fats co-treated with Streptozocin] results in decreased expression of EPO protein (PMID 34391751)
- agomelatine inhibits the reaction [Dietary Fats results in increased phosphorylation of ERN1 protein] (PMID 34081941)
